Regulon: Caur_3587 regulon
Species: Roseiflexus castenholzii DSM 13941
Database: RegPrecise 3
Regulator family: ArsR
Regulator locus tag: Rcas_2310
Regulog: Caur_3587 - Chloroflexia
Regulator type: Transcription factor
Regulation mode: repressor
Size: 3 genes in 2 operons
Method: comparative genomics reconstruction; positions are relative to the first gene's start codon

Regulated operons:
Operon PF0583-ubiE
  Site: ATATCGATGATCATCAATAC at -252 (score 5.6)
  PF0583 (Rcas_2311): GCN5-related N-acetyltransferase (GNAT) domain
  ubiE (Rcas_2312): SAM-dependent methyltransferase DSY4148 (UbiE paralog)
Operon Caur_3587
  Site: ATATTGACAATCTTCAATAT at -52 (score 6.6)
  Caur_3587 (Rcas_2310): transcriptional regulator, ArsR family
